Pathway figure: The extrinsic pathway of the coagulation cascade was investigated in our study
Paper: Unsupervised analysis of combined lipid and coagulation data reveals coagulopathy subtypes among dialysis patients. Daniel Contaifer, et al. J Lipid Res. 2017 Mar;58(3):586-599. PMC5335589, F5
Automatic matches of the figure's words to Homo sapiens gene names (unchecked): TFPI, IL1A, VWF

Caption: The extrinsic pathway of the coagulation cascade was investigated in our study. ESRD damage leads to elevated TF levels and initiation of the extrinsic pathway and, consequently, platelet activation and secretion and predominance of a pro-coagulant pathophenotype, as assessed by elevated levels of fibrinogen, F1+2, TAT, and vWf. Constant consumption of factor X leads to failure of platelet activation and predominance of a pro-bleeding pathophenotype, as assessed by poor platelet response to ADP and epinephrine stimulus and decreased levels of CD62p on the platelet membrane.
